Glycan: (Gal)2 (GlcNAc)4 (LFuc)1 (Man)3 (Neu5Ac)1
KEGG glycan G11987

Properties
Mass: 2078.9
Composition: (Gal)2 (GlcNAc)4 (LFuc)1 (Man)3 (Neu5Ac)1

Cross-references
CCSD
GlyTouCan: G79404OF
JCGGDB: JCGG-STR015783
